A compound

[Properties]
  Formula: C24H20N4O
  Exact mass: 380.1637
  Mol weight: 380.44

Name of this compound: Scarlet Red
KEGG compound C19520
Also called: 1-[2-[2-Methyl-4-[2-(2-methylphenyl)diazenyl]phenyl]diazenyl]-2-naphthalenol

[Cross-references]
  CAS: 85-83-6
  PubChem: 124490192
